Pathway figure: Downregulation of several proteins in the oxidative phosphorylation pathway identified in the global proteomic data for LNCaP-95 androgen resistant prostate cancer cells
Paper: Proteomics analyses of prostate cancer cells reveals cellular pathways associated with androgen resistance. Naseruddin Höti, et al. Proteomics. ;17(6):10.1002/pmic.201600228. PMC5516940, F5
Automatic matches of the figure's words to Homo sapiens gene names (unchecked): MT-ND3, MT-ND4, NDUFA11, NDUFA7, NDUFB10, MT-ND2, MT-ND6, SDHA, SDHB, SDHC, SDHD, MT-CYB, MT-CO2, MT-CO3, COX17

Caption: Downregulation of several proteins in the oxidative phosphorylation pathway identified in the global proteomic data for LNCaP-95 androgen resistant prostate cancer cells. Proteins subunits in yellow represent a twofold or more change in the LNCaP-95 compared to the wildtype LNCaP cells.
